Organism: Homo sapiens

Receptors in cell-cell communication lists:
- CLCN2 (Chloride channel protein 2): listed by MEBOCOST, MetaLinksDB; metabolite channel; metabolite activation; score 800
- KCNJ4 (Inward rectifier potassium channel 4): listed by MEBOCOST, MetaLinksDB; metabolite channel; metabolite activation
- KCNK10 (Potassium channel subfamily K member 10): listed by MEBOCOST, MetaLinksDB; metabolite channel; metabolite activation
- KCNK18 (Potassium channel subfamily K member 18): listed by MEBOCOST, MetaLinksDB; metabolite channel; metabolite inhibition; metabolite activation
- KCNK2 (Potassium channel subfamily K member 2): listed by MEBOCOST, MetaLinksDB; metabolite channel; metabolite activation
- KCNK4 (Potassium channel subfamily K member 4): listed by MEBOCOST, MetaLinksDB; metabolite channel; metabolite activation
- TRPC6 (Short transient receptor potential channel 6): listed by MEBOCOST, MetaLinksDB; metabolite receptor; metabolite activation
- TRPM2 (Transient receptor potential cation channel subfamily M member 2): listed by MEBOCOST, MetaLinksDB; metabolite receptor; metabolite activation
- ABCA1 (Phospholipid-transporting ATPase ABCA1): listed by MetaLinksDB; metabolite activation; score 911
- ABCB4 (Phosphatidylcholine translocator ABCB4): listed by MetaLinksDB; metabolite activation; score 900
- ANXA2 (Annexin A2): listed by MEBOCOST; metabolite receptor
- KCNK3 (Potassium channel subfamily K member 3): listed by MetaLinksDB; metabolite inhibition
- LRRC8A (Volume-regulated anion channel subunit LRRC8A): listed by MEBOCOST; metabolite channel
- LRRC8B (Volume-regulated anion channel subunit LRRC8B): listed by MEBOCOST; metabolite channel
- LRRC8C (Volume-regulated anion channel subunit LRRC8C): listed by MEBOCOST; metabolite channel
- LRRC8D (Volume-regulated anion channel subunit LRRC8D): listed by MEBOCOST; metabolite channel
- LRRC8E (Volume-regulated anion channel subunit LRRC8E): listed by MEBOCOST; metabolite channel
- PPARG (Peroxisome proliferator-activated receptor gamma): listed by MetaLinksDB; metabolite binding; score 951
- PRKCZ (Protein kinase C zeta type): listed by MEBOCOST; metabolite enzyme
- RXRA (Retinoic acid receptor RXR-alpha): listed by MetaLinksDB; metabolite binding; score 907
- S100A10 (Protein S100-A10): listed by MEBOCOST; metabolite receptor
- SLC27A1 (Long-chain fatty acid transport protein 1): listed by MetaLinksDB; metabolite activation; score 907
- SLC27A5 (Long-chain fatty acid transport protein 5): listed by MEBOCOST; metabolite transporter
- SLCO2A1 (Solute carrier organic anion transporter family member 2A1): listed by MEBOCOST; metabolite transporter
- TNFRSF21 (Tumor necrosis factor receptor superfamily member 21): listed by MetaLinksDB; metabolite activation; score 900
- TRPV4 (Transient receptor potential cation channel subfamily V member 4): listed by MetaLinksDB; metabolite activation; score 969

Ligand: Arachidonic acid